MNXR119432: reaction in the MetaNetX namespace

Reaction: 6-hydroxy-allocryptopine (MNXM114602) = dihydrochelerythrine (MNXM147468) + 2 H2O (WATER)
Mass and charge balanced.
Compounds:
- 6-hydroxy-allocryptopine (MNXM114602; metacycM:CPD-14846), C21H23NO6, charge 0, SMILES COC1=CC=C2CC(=O)C3=C(C=C4OCOC4=C3)CC(O)N(C)CC2=C1OC
- dihydrochelerythrine (MNXM147468; chebi:140672), C21H19NO4, charge 0, SMILES COC1=C(OC)C2=C(C=C1)C1=CC=C3C=C4OCOC4=CC3=C1N(C)C2
- H2O (WATER; mnx:WATER), H2O, charge 0, SMILES [H]O[H]

The same reaction in each source database:
- MetaCyc RXN-15541: 6-hydroxy-allocryptopine => dihydrochelerythrine + 2 H2O
- ModelSEED rxn42996: 6-hydroxy-allocryptopine = 2 H2O + 12,13-dihydrochelerythrine
